A human gene variant entry

[Variations]
* mutations; OmimVar: 605363

[Networks]
* Neuroactive ligand signaling (nt06544)

[Diseases]
* Early infantile epileptic encephalopathy (H00606)

The variant described above: GAD1 mutation
KEGG variant 2571v1, Homo sapiens
Type: Loss of function
Gene: GAD1  glutamate decarboxylase 1

[References]
* Chatron N et al. Bi-allelic GAD1 variants cause a neonatal onset syndromic developmental and epileptic encephalopathy. Brain 143:1447-1461 (2020) doi:10.1093/brain/awaa085
